Innate immune response to baculovirus infection in non-immune cells
Baculovirus as a Tool for Gene Delivery and Gene Therapy. Chikako Ono, et al. Viruses. 2018 Sep;10(9):510. PMC6164903, F3

Innate immune response against baculovirus infection in mammalian non-immune cells. Baculovirus infection activates the RIG-I/IPS-1/TBK1/IRF3 or cGAS/STING/TBK1/IRF3 signaling pathway and induces Type I IFN production. Baculovirus DNA is recognized by cytoplasmic sensor RIG-I or cGAS [], followed by activation of the IPS-1- or STING-mediated signaling pathway. The induction of Type I IFN production by IRF3 suppresses transgene expression by baculovirus [].

Automatic matches of the figure's words to Homo sapiens gene names (unchecked): CGAS, TBK1, IRF3
Automatic matches of the figure's words to Mus musculus gene names (unchecked): Cgas, Tbk1, Irf3
